Organism: Yarrowia lipolytica (strain CLIB 122 / E 150) (Yeast) (Candida lipolytica)

Sub-pathway: chorismate from D-erythrose 4-phosphate and phosphoenolpyruvate
Step 2 of 7: Pentafunctional AROM polypeptide, gene ARO1 (YALI0F12639g), UniProt Q6C1X5, EC 4.2.3.4, 2.5.1.19, 2.7.1.71, 4.2.1.10, 1.1.1.25
  7-phospho-2-dehydro-3-deoxy-D-arabino-heptonate = 3-dehydroquinate + phosphate [RHEA:21968]
  3-dehydroquinate = 3-dehydroshikimate + H2O [RHEA:21096]
  shikimate + NADP(+) = 3-dehydroshikimate + NADPH + H(+) [RHEA:17737]
  shikimate + ATP = 3-phosphoshikimate + ADP + H(+) [RHEA:13121]
  3-phosphoshikimate + phosphoenolpyruvate = 5-O-(1-carboxyvinyl)-3-phosphoshikimate + phosphate [RHEA:21256]
  Cofactors: Zn(2+)
  Location: Cytoplasm
  Evidence for the pathway: by sequence model
Step 3 of 7: Pentafunctional AROM polypeptide, gene ARO1 (YALI0F12639g), UniProt Q6C1X5, EC 4.2.3.4, 2.5.1.19, 2.7.1.71, 4.2.1.10, 1.1.1.25
  7-phospho-2-dehydro-3-deoxy-D-arabino-heptonate = 3-dehydroquinate + phosphate [RHEA:21968]
  3-dehydroquinate = 3-dehydroshikimate + H2O [RHEA:21096]
  shikimate + NADP(+) = 3-dehydroshikimate + NADPH + H(+) [RHEA:17737]
  shikimate + ATP = 3-phosphoshikimate + ADP + H(+) [RHEA:13121]
  3-phosphoshikimate + phosphoenolpyruvate = 5-O-(1-carboxyvinyl)-3-phosphoshikimate + phosphate [RHEA:21256]
  Cofactors: Zn(2+)
  Location: Cytoplasm
  Function: The AROM polypeptide catalyzes 5 consecutive enzymatic reactions in prechorismate polyaromatic amino acid biosynthesis.
  Evidence for the pathway: by sequence model
Step 4 of 7: Pentafunctional AROM polypeptide, gene ARO1 (YALI0F12639g), UniProt Q6C1X5, EC 4.2.3.4, 2.5.1.19, 2.7.1.71, 4.2.1.10, 1.1.1.25
  7-phospho-2-dehydro-3-deoxy-D-arabino-heptonate = 3-dehydroquinate + phosphate [RHEA:21968]
  3-dehydroquinate = 3-dehydroshikimate + H2O [RHEA:21096]
  shikimate + NADP(+) = 3-dehydroshikimate + NADPH + H(+) [RHEA:17737]
  shikimate + ATP = 3-phosphoshikimate + ADP + H(+) [RHEA:13121]
  3-phosphoshikimate + phosphoenolpyruvate = 5-O-(1-carboxyvinyl)-3-phosphoshikimate + phosphate [RHEA:21256]
  Cofactors: Zn(2+)
  Location: Cytoplasm
  Function: The AROM polypeptide catalyzes 5 consecutive enzymatic reactions in prechorismate polyaromatic amino acid biosynthesis.
  Evidence for the pathway: by sequence model
Step 5 of 7: Pentafunctional AROM polypeptide, gene ARO1 (YALI0F12639g), UniProt Q6C1X5, EC 4.2.3.4, 2.5.1.19, 2.7.1.71, 4.2.1.10, 1.1.1.25
  7-phospho-2-dehydro-3-deoxy-D-arabino-heptonate = 3-dehydroquinate + phosphate [RHEA:21968]
  3-dehydroquinate = 3-dehydroshikimate + H2O [RHEA:21096]
  shikimate + NADP(+) = 3-dehydroshikimate + NADPH + H(+) [RHEA:17737]
  shikimate + ATP = 3-phosphoshikimate + ADP + H(+) [RHEA:13121]
  3-phosphoshikimate + phosphoenolpyruvate = 5-O-(1-carboxyvinyl)-3-phosphoshikimate + phosphate [RHEA:21256]
  Cofactors: Zn(2+)
  Location: Cytoplasm
  Function: The AROM polypeptide catalyzes 5 consecutive enzymatic reactions in prechorismate polyaromatic amino acid biosynthesis.
  Evidence for the pathway: by sequence model
Step 6 of 7: Pentafunctional AROM polypeptide, gene ARO1 (YALI0F12639g), UniProt Q6C1X5, EC 4.2.3.4, 2.5.1.19, 2.7.1.71, 4.2.1.10, 1.1.1.25
  7-phospho-2-dehydro-3-deoxy-D-arabino-heptonate = 3-dehydroquinate + phosphate [RHEA:21968]
  3-dehydroquinate = 3-dehydroshikimate + H2O [RHEA:21096]
  shikimate + NADP(+) = 3-dehydroshikimate + NADPH + H(+) [RHEA:17737]
  shikimate + ATP = 3-phosphoshikimate + ADP + H(+) [RHEA:13121]
  3-phosphoshikimate + phosphoenolpyruvate = 5-O-(1-carboxyvinyl)-3-phosphoshikimate + phosphate [RHEA:21256]
  Cofactors: Zn(2+)
  Location: Cytoplasm
  Evidence for the pathway: by sequence model

Pathway: chorismate biosynthesis (metabolic intermediate biosynthesis) in Yarrowia lipolytica (strain CLIB 122 / E 150) (Yeast) (Candida lipolytica).
